Module M18: phosphoenolpyruvate-dependent sugar phosphotransferase system
Escherichia coli str. K-12 substr. MG1655, Abasy Atlas

Enriched processes: phosphoenolpyruvate-dependent sugar phosphotransferase system (GO:0009401, q = 4.3e-03); L-ascorbic acid transport (GO:0015882, q = 2.3e-04); L-ascorbic acid metabolic process (GO:0019852, q = 2.3e-04); L-ascorbic acid catabolic process (GO:0019854, q = 1.0e-08); carbohydrate transmembrane transport (GO:0034219, q = 7.4e-03)
Method: natural decomposition of the regulatory network into locally independent modules

Genes:
- ulaA: L-ascorbate PTS permease - UlaA subunit
- ulaB: L-ascorbate PTS permease - UlaB subunit
- ulaC: L-ascorbate PTS permease
- ulaD: 3-keto-L-gulonate 6-phosphate decarboxylase
- ulaE: L-xylulose 5-phosphate 3-epimerase
- ulaF: L-ribulose 5-phosphate 4-epimerase
- ulaG: L-ascorbate 6-phosphate lactonase
- ulaR: UlaR DNA-binding transcriptional repressor
